Undecaprenyl-diphospho-N-acetylmuramoyl-L-alanyl-D-glutamyl-meso-2-6-diaminopimeloyl-D-alanyl-D-alanine (cpd03494) in ModelSEED biochemistry

formula C87H139N7O23P2, charge -4, mass 1711.0; SMILES CC(=O)N[C@H]1[C@@H](OP(=O)([O-])OP(=O)([O-])OC/C=C(/C)CC/C=C(/C)CC/C=C(/C)CC/C=C(/C)CC/C=C(/C)CC/C=C(/C)CC/C=C(/C)CC/C=C(/C)CC/C=C(\C)CC/C=C(\C)CCC=C(C)C)O[C@H](CO)[C@@H](O)[C@@H]1O[C@H](C)C(=O)N[C@@H](C)C(=O)N[C@H](CCC(=O)N[C@@H](CCC[C@@H]([NH3+])C(=O)[O-])C(=O)N[C@H](C)C(=O)N[C@H](C)C(=O)[O-])C(=O)[O-]; InChIKey PNWZQTONLRRPST-KLDRQJOASA-J

Synonyms: N-acetylmuramoyl-L-alanyl-D-glutamyl-meso-2,6-diaminoheptanedioate-D-alanyl-D-alanine-diphosphoundecaprenol; MurNAc(oyl-L-Ala-gamma-D-Glu-DAP-D-Ala-D-Ala)-PP-Und; N-acetylmuramoyl-L-alanyl-D-glutamyl-meso-2,6-diaminoheptane-D-alanyl-D-alanine-diphosphoundecaprenol; N-acetylmuramoyl-L-alanyl-D-glutamyl-meso-2,6-diaminopimelyl-D-alanyl-D-alanine-diphosphoundecaprenol; Und-PP-MurNAc-L-Ala-gamma-D-Glu-meso-DAP-D-Ala-D-Ala; Undecaprenyl-diphospho-N-acetylmuramoyl-L-alanyl-D-glutamyl-meso- 2,6-diaminopimeloyl-D-alanyl-D-alanine; Undecaprenyl-diphospho-N-acetylmuramoyl-L-alanyl-D-glutamyl-meso-2,6-diaminopimeloyl-D-alanyl-D-alanine; a peptidoglycan with cleaved N-acetyl-glucosamine

KEGG C05897; MetaCyc C5; ChEBI 61387; BiGG uagmda

Formed in:
- Undecaprenylphosphate + UDP-N-acetylmuramoyl-L-alanyl-D-glutamyl-6-carboxy-L-lysyl-D-alanyl- D-alanine <=> UMP + Undecaprenyl-diphospho-N-acetylmuramoyl-L-alanyl-D-glutamyl-meso-2-6-diaminopimeloyl-D-alanyl-D-alanine (rxn03904, EC 2.7.8.13)
- UDP-N-acetylmuramoyl-L-Ala-D-gamma-Glu-6-carboxy-L-Lys-(D-Ala)2 + di-trans,poly-cis-Undecaprenyl phosphate <=> UMP + Undecaprenyl-diphospho-N-acetylmuramoyl-L-alanyl-D-glutamyl-meso-2-6-diaminopimeloyl-D-alanyl-D-alanine (rxn20546, EC 2.7.8.13)
Consumed in:
- UDP-N-acetylglucosamine + Undecaprenyl-diphospho-N-acetylmuramoyl-L-alanyl-D-glutamyl-meso-2-6-diaminopimeloyl-D-alanyl-D-alanine <=> UDP + H+ + Undecaprenyl-diphospho-N-acetylmuramoyl--N-acetylglucosamine-L-ala-D-glu-meso-2-6-diaminopimeloyl-D-ala-D-ala (rxn03408, EC 2.4.1.227)
- UDP-N-acetylglucosamine + Undecaprenyl-diphospho-N-acetylmuramoyl-L-alanyl-D-glutamyl-meso-2-6-diaminopimeloyl-D-alanyl-D-alanine <=> UDP + H+ + GlcNAc-(1->4)-MurNAc-pentapeptide-diphosphoundecaprenol (rxn20238, EC 2.4.1.227)